Target: BLLF1+UBA52
Organism: Homo sapiens
Identifier: complex of P03200_P62987

Regulation collected from pathway and interaction resources:
- ADRM1+PSMA1+PSMA2+PSMA3+PSMA4+PSMA5+PSMA6+PSMA7+PSMB1+PSMB2+PSMB3+PSMB4+PSMB5+PSMB6+PSMB7+PSMC1+PSMC2+PSMC3+PSMC4+PSMC5+PSMC6+PSMD1+PSMD11+PSMD12+PSMD13+PSMD14+PSMD2+PSMD3+PSMD4+PSMD6+PSMD7+PSMD8+SEM1 complex inhibits BLLF1+UBA52 [SIGNOR; PMID 15571818]